pimaradiene synthase
KEGG ortholog K20515
Symbol: PIM1
EC: 4.2.3.147

Reactions catalysed
* Copalyl diphosphate <=> Pimaradiene + Diphosphate (R06299)

Pathways
* Diterpenoid biosynthesis (map00904)
* Biosynthesis of secondary metabolites (map01110)

Functional classification
* Enzymes > 4. Lyases > 4.2  Carbon-oxygen lyases > 4.2.3  Acting on phosphates > 4.2.3.147  pimaradiene synthase

References
* Hall DE et al. Evolution of conifer diterpene synthases: diterpene resin acid biosynthesis in lodgepole pine and jack pine involves monofunctional and bifunctional diterpene synthases. Plant Physiol 161:600-16 (2013) doi:10.1104/pp.112.208546
